Frustrated phagocytosis leads to malignant mesothelioma
Adverse outcome pathway 409, AOP-Wiki

Abstract:
This AOP starts with frustrated phagocytosis, meaning that macrophages fail to engulf long fibers and die with a concomitant massive release of ROS and pro-inflammatory signals. Any fibre that exceeds a maximum length for macrophage uptake will result in frustrated phagocytosis.
The release of ROS and pro-inflammatory signals together with persistent cytotoxicity and tissue injury in the pleura can lead to secondary genotoxicity, including oxidative lesions to DNA. When DNA repair pathways are overwhelmed and the DNA lesions exceed the repair capacity, it may lead to mutagenesis with increased mutations and DNA double strand breaks. Increased DNA damage increases the risk for genomic instability and accumulation of mutations in mesothelial cells. Specific mutations and chromosomal aberrations have been associated with mesothelioma, including for example mutation of BAP1 and other genes, and loss of chromosomal regions 3p21 (which harbours the BAP1 gene) and 9p21. These mutations and deletions are assumed to be involved in the molecular and genetic alterations that drive mesothelial cell proliferation, which is the final key event leading to the adverse outcome: malignant pleural mesothelioma.
There is abundant evidence for this process taking place in humans exposed to asbestos fibres. Recently, experimental evidence from both in vivo and in vitro studies indicate that a similar process may take place in humans exposed to cetrain types of nanomaterials with high aspect ratios, such as multi-walled carbon nanotubes.

Events in order:
1. Molecular initiating event: Frustrated phagocytosis [cellular level]
2. Key event: Increased, secretion of proinflammatory mediators [cellular level]
3. Key event: Increased, recruitment of inflammatory cells [tissue level]
4. Key event: Increase, Reactive oxygen species [cellular level]
5. Key event: Increased, DNA damage and mutation [cellular level]
6. Key event: Genomic instability [cellular level]
7. Key event: Increase, Cell Proliferation [cellular level]
8. Adverse outcome: Increased, mesotheliomas [tissue level]

Causal links:
- Frustrated phagocytosis -> Increased, secretion of proinflammatory mediators (adjacent, evidence high)
- Increased, secretion of proinflammatory mediators -> Increased, recruitment of inflammatory cells (adjacent, evidence high)
- Increased, recruitment of inflammatory cells -> Increase, Reactive oxygen species (adjacent, evidence high)
- Increase, Reactive oxygen species -> Increased, DNA damage and mutation (adjacent, evidence high)
- Increased, DNA damage and mutation -> Genomic instability (adjacent, evidence high)
- Genomic instability -> Increase, Cell Proliferation (adjacent)
- Increase, Cell Proliferation -> Increased, mesotheliomas (adjacent, evidence high)
- Frustrated phagocytosis -> Increase, Reactive oxygen species (non-adjacent, evidence high)

Prototypical stressors: Multi-walled carbon nanotubes; Asbestos fibers (CAS NOCAS); High aspect ratio material; Carbon nanotubes; Carbon nanotubes, Multi-walled carbon nanotubes, single-walled carbon nanotubes, carbon nanofibres; Single walled carbon nanotubes

Evidence for chemical initiation (Frustrated phagocytosis):
High aspect ratio nanoparticles are not completely engulfed by macrophages due to their long shape (> 10µm) [8, 10].
Some studies analysed the effect of the length of nanoparticles (NPs) on the capacity of macrophages to phagocytose them.
The study of Sweeney et al 2015 demonstrated that treatment of primary human alveolar macrophages by multi-walled carbon nanotubes (MWCNT) similar in term of diameter, specific surface area and purity but differ by their length differentially alter phagocytosis [6]. Indeed, treatment by the longer CNT (median length 19.3 µm) induced frustrated phagocytosis and receptor expression (MARCO) as well as decreased phagocytic ability and migratory capacity in a more extend manner than the shorter CNT (median length 1.1 µm) [6]. Another study analysed the effect of particle morphology on the ability of human monocytic cell line THP-1 to engulf carbon nanotubes [9]. Cells were treated for 24h by two longs CNTs (men length 13 and 36 µm, dimeter 84.89 and 165.02 nm), two tangled CNTs (length 1-5 and 5-20 µm, dimeter 14.84 and 10.40 nm) and one short CNT (length 1-2 µm, diameter 25.7 nm). The authors observed by light microscopy that only the two long CNTs are protruding from the cells. A study on THP-1 cells treated for 4h was conducted with silver nanowires that possess similar diameter but different length (average length: 3, 5, 10, 14 and 28 µm) [8]. The authors observed by bright-field microscopy that the shorter NPs (3 and 5) were fully enclosed by macrophages, while the longer NPs (14 and 28) caused frustrated phagocytosis. In addition, injection of NPs in mouse pleural cavity followed by pleural lavage demonstrated that the shorter (3 and 5) were fully phagocytosed whereas the longer (10) caused frustrated phagocytosis. The authors observed differences between in vitro and in vivo studies in term of sensitivity for the determination of the length threshold that caused frustrated phagocytosis [8]. Finally, Padmore et al showed by time-lapse video microscopy that immortalized MH-S murine alveolar macrophages were able to internalized short glass fibres (mean length 7 µm) whereas the longer fibres were not (mean length 39.3 µm) [7].
All together, these studies could suggest that the threshold for frustrated phagocytosis should be around 10 µm, close to the suggestion formulated by Donaldson et al that fibres longer than 15 µm cause this process [10].

Known modulating factors:
Modulating Factor (MF) | Influence or Outcome | KER(s) involved
| |

References:
- Affar, El Bachir, and Michele Carbone. ‘BAP1 Regulates Different Mechanisms of Cell Death’. Cell Death & Disease 9, no. 12 (December 2018): 1151. https://doi.org/10.1038/s41419-018-1206-5.
- Betti, Marta, Elisabetta Casalone, Daniela Ferrante, Anna Aspesi, Giulia Morleo, Alessandra Biasi, Marika Sculco, et al. ‘Germline Mutations in DNA Repair Genes Predispose Asbestos-Exposed Patients to Malignant Pleural Mesothelioma’. Cancer Letters 405 (1 October 2017): 38–45. https://doi.org/10.1016/j.canlet.2017.06.028.
- Bott, Matthew, Marie Brevet, Barry S Taylor, Shigeki Shimizu, Tatsuo Ito, Lu Wang, Jenette Creaney, et al. ‘The Nuclear Deubiquitinase BAP1 Is Commonly Inactivated by Somatic Mutations and 3p21.1 Losses in Malignant Pleural Mesothelioma’. Nature Genetics 43, no. 7 (July 2011): 668–72. https://doi.org/10.1038/ng.855.
- Boyles, Matthew S. P., Lesley Young, David M. Brown, Laura MacCalman, Hilary Cowie, Anna Moisala, Fiona Smail, et al. ‘Multi-Walled Carbon Nanotube Induced Frustrated Phagocytosis, Cytotoxicity and pro-Inflammatory Conditions in Macrophages Are Length Dependent and Greater than That of Asbestos’. Toxicology in Vitro 29, no. 7 (1 October 2015): 1513–28. https://doi.org/10.1016/j.tiv.2015.06.012.
- Bryant, P.E. ‘Enzymatic Restriction of Mammalian Cell DNA Using Pvu II and Bam H1: Evidence for the Double-Strand Break Origin of Chromosomal Aberrations’. International Journal of Radiation Biology and Related Studies in Physics, Chemistry and Medicine 46, no. 1 (January 1984): 57–65. https://doi.org/10.1080/09553008414551061.
- Chernova, Tatyana. ‘Long-Fiber Carbon Nanotubes Replicate Asbestos-Induced Mesothelioma with Disruption of the Tumor Suppressor Gene Cdkn2a (Ink4a/Arf)’, n.d., 20.
- Chew, Shan Hwu, and Shinya Toyokuni. ‘Malignant Mesothelioma as an Oxidative Stress-Induced Cancer: An Update’. Free Radical Biology and Medicine 86 (1 September 2015): 166–78. https://doi.org/10.1016/j.freeradbiomed.2015.05.002.
- Donaldson, Ken, Fiona A. Murphy, Rodger Duffin, and Craig A. Poland. ‘Asbestos, Carbon Nanotubes and the Pleural Mesothelium: A Review of the Hypothesis Regarding the Role of Long Fibre Retention in the Parietal Pleura, Inflammation and Mesothelioma’. Particle and Fibre Toxicology 7, no. 1 (22 March 2010): 5. https://doi.org/10.1186/1743-8977-7-5.
- Emerce, Esra, Manosij Ghosh, Deniz Öner, Radu-Corneliu Duca, Jeroen Vanoirbeek, Bram Bekaert, Peter H. M. Hoet, and Lode Godderis. ‘Carbon Nanotube- and Asbestos-Induced DNA and RNA Methylation Changes in Bronchial Epithelial Cells’. Chemical Research in Toxicology, 23 April 2019, acs.chemrestox.8b00406. https://doi.org/10.1021/acs.chemrestox.8b00406.
- Feldmann, E., V. Schmiemann, W. Goedecke, S. Reichenberger, and P. Pfeiffer. ‘DNA Double-Strand Break Repair in Cell-Free Extracts from Ku80-Deficient Cells: Implications for Ku Serving as an Alignment Factor in Non-Homologous DNA End Joining’. Nucleic Acids Research 28, no. 13 (1 July 2000): 2585–96. https://doi.org/10.1093/nar/28.13.2585.
- Godleski, John J. ‘Role of Asbestos in Etiology of Malignant Pleural Mesothelioma’. Thoracic Surgery Clinics 14, no. 4 (November 2004): 479–87. https://doi.org/10.1016/S1547-4127(04)00111-2.
- Hylebos, Marieke, Guy Van Camp, Jan P van Meerbeeck, and Ken Op de Beeck. ‘The Genetic Landscape of Malignant Pleural Mesothelioma: Results from Massively Parallel Sequencing’. Journal of Thoracic Oncology 11, no. 10 (1 October 2016): 1615–26. https://doi.org/10.1016/j.jtho.2016.05.020.
- Kim, Jeong Eun, Deokhoon Kim, Yong Sang Hong, Kyu-pyo Kim, Young Kwang Yoon, Dae Ho Lee, Sang-We Kim, Sung-Min Chun, Se Jin Jang, and Tae Won Kim. ‘Mutational Profiling of Malignant Mesothelioma Revealed Potential Therapeutic Targets in EGFR and NRAS’. Translational Oncology 11, no. 2 (1 April 2018): 268–74. https://doi.org/10.1016/j.tranon.2018.01.005.
- Kolb, Thorsten, and Aurélie Ernst. ‘Cell-Based Model Systems for Genome Instability: Dissecting the Mechanistic Basis of Chromothripsis in Cancer’. International Journal of Cancer n/a, no. n/a. Accessed 22 June 2021. https://doi.org/10.1002/ijc.33618.
- Lindberg, Hanna K., Ghita C. -M. Falck, Rajinder Singh, Satu Suhonen, Hilkka Järventaus, Esa Vanhala, Julia Catalán, Peter B. Farmer, Kai M. Savolainen, and Hannu Norppa. ‘Genotoxicity of Short Single-Wall and Multi-Wall Carbon Nanotubes in Human Bronchial Epithelial and Mesothelial Cells in Vitro’. Toxicology, Nanotoxicology, 313, no. 1 (8 November 2013): 24–37. https://doi.org/10.1016/j.tox.2012.12.008.
- Malkin, D, F. Li, L. Strong, J. Fraumeni, C. Nelson, D. Kim, J Kassel, et al. ‘Germ Line P53 Mutations in a Familial Syndrome of Breast Cancer, Sarcomas, and Other Neoplasms’. Science 250, no. 4985 (30 November 1990): 1233–38. https://doi.org/10.1126/science.1978757.
- Mansfield, Aaron S., Tobias Peikert, James B. Smadbeck, Julia B. M. Udell, Enrique Garcia-Rivera, Laura Elsbernd, Courtney L. Erskine, et al. ‘Neoantigenic Potential of Complex Chromosomal Rearrangements in Mesothelioma’. Journal of Thoracic Oncology 14, no. 2 (1 February 2019): 276–87. https://doi.org/10.1016/j.jtho.2018.10.001.
- Matsumoto, Shinji, Kazuki Nabeshima, Makoto Hamasaki, Tatsuki Shibuta, and Tsukuru Umemura. ‘Upregulation of MicroRNA-31 Associates with a Poor Prognosis of Malignant Pleural Mesothelioma with Sarcomatoid Component’. Medical Oncology 31, no. 12 (December 2014): 303. https://doi.org/10.1007/s12032-014-0303-2.
- McMahon, Stephen J., Jan Schuemann, Harald Paganetti, and Kevin M. Prise. ‘Mechanistic Modelling of DNA Repair and Cellular Survival Following Radiation-Induced DNA Damage’. Scientific Reports 6, no. 1 (December 2016): 33290. https://doi.org/10.1038/srep33290.
- Møller, Peter, and Nicklas Raun Jacobsen. ‘Weight of Evidence Analysis for Assessing the Genotoxic Potential of Carbon Nanotubes’. Critical Reviews in Toxicology 47, no. 10 (26 November 2017): 871–88. https://doi.org/10.1080/10408444.2017.1367755.
- Morimoto, Yasuo, Hiroto Izumi, and Etsushi Kuroda. ‘Significance of Persistent Inflammation in Respiratory Disorders Induced by Nanoparticles’. Journal of Immunology Research 2014 (2014): 1–8. https://doi.org/10.1155/2014/962871.
- Murali, Rajmohan, Thomas Wiesner, and Richard A. Scolyer. ‘Tumours Associated with BAP1 Mutations’. Pathology 45, no. 2 (1 February 2013): 116–26. https://doi.org/10.1097/PAT.0b013e32835d0efb.
- Murphy, Fiona A., Anja Schinwald, Craig A. Poland, and Ken Donaldson. ‘The Mechanism of Pleural Inflammation by Long Carbon Nanotubes: Interaction of Long Fibres with Macrophages Stimulates Them to Amplify pro-Inflammatory Responses in Mesothelial Cells’. Particle and Fibre Toxicology 9, no. 1 (3 April 2012): 8. https://doi.org/10.1186/1743-8977-9-8.
- Nagai, Hirotaka, and Shinya Toyokuni. ‘Biopersistent Fiber-Induced Inflammation and Carcinogenesis: Lessons Learned from Asbestos toward Safety of Fibrous Nanomaterials’. Archives of Biochemistry and Biophysics 502, no. 1 (1 October 2010): 1–7. https://doi.org/10.1016/j.abb.2010.06.015.
- Nasu, Masaki, Mitsuru Emi, Sandra Pastorino, Mika Tanji, Amy Powers, Hugh Luk, Francine Baumann, et al. ‘High Incidence of Somatic BAP1 Alterations in Sporadic Malignant Mesothelioma’. Journal of Thoracic Oncology : Official Publication of the International Association for the Study of Lung Cancer 10, no. 4 (April 2015): 565–76. https://doi.org/10.1097/JTO.0000000000000471.
- Natarajan, A.T., F. Darroudi, L.H.F. Mullenders, and M. Meijers. ‘The Nature and Repair of DNA Lesions That Lead to Chromosomal Aberrations Induced by Ionizing Radiations’. Mutation Research/Fundamental and Molecular Mechanisms of Mutagenesis 160, no. 3 (May 1986): 231–36. https://doi.org/10.1016/0027-5107(86)90132-6.
- Nymark, Penny, Pekka Kohonen, Vesa Hongisto, and Roland C. Grafström. ‘Toxic and Genomic Influences of Inhaled Nanomaterials as a Basis for Predicting Adverse Outcome’. Annals of the American Thoracic Society 15, no. Supplement_2 (April 2018): S91–97. https://doi.org/10.1513/AnnalsATS.201706-478MG.
- Nymark, Penny, Harriet Wikman, Tuija Hienonen-Kempas, and Sisko Anttila. ‘Molecular and Genetic Changes in Asbestos-Related Lung Cancer’. Cancer Letters 265, no. 1 (28 June 2008): 1–15. https://doi.org/10.1016/j.canlet.2008.02.043.
- Oey, Harald, Marissa Daniels, Vandana Relan, Tian Mun Chee, Morgan R Davidson, Ian A Yang, Jonathan J Ellis, Kwun M Fong, Lutz Krause, and Rayleen V Bowman. ‘Whole-Genome Sequencing of Human Malignant Mesothelioma Tumours and Cell Lines’. Carcinogenesis 40, no. 6 (6 July 2019): 724–34. https://doi.org/10.1093/carcin/bgz066.
- Pass, Harvey I., Chandra Goparaju, Sergey Ivanov, Jessica Donington, Michele Carbone, Moshe Hoshen, Dalia Cohen, et al. ‘Hsa-Mir-29c* Is Linked to the Prognosis of Malignant Pleural Mesothelioma’. Cancer Research 70, no. 5 (1 March 2010): 1916–24. https://doi.org/10.1158/0008-5472.CAN-09-3993.
- Pociask, Derek A, Patricia J Sime, and Arnold R Brody. ‘Asbestos-Derived Reactive Oxygen Species Activate TGF-Β1’. Laboratory Investigation 84, no. 8 (August 2004): 1013–23. https://doi.org/10.1038/labinvest.3700109.
- Przybytkowski, Ewa, Elizabeth Lenkiewicz, Michael T Barrett, Kathleen Klein, Sheida Nabavi, Celia MT Greenwood, and Mark Basik. ‘Chromosome-Breakage Genomic Instability and Chromothripsis in Breast Cancer’. BMC Genomics 15, no. 1 (2014): 579. https://doi.org/10.1186/1471-2164-15-579.
- Schinwald, Anja, and Ken Donaldson. ‘Use of Back-Scatter Electron Signals to Visualise Cell/Nanowires Interactions in Vitro and in Vivo; Frustrated Phagocytosis of Long Fibres in Macrophages and Compartmentalisation in Mesothelial Cells in Vivo’, 2012, 14.
- ‘Use of Back-Scatter Electron Signals to Visualise Cell/Nanowires Interactions in Vitro and in Vivo; Frustrated Phagocytosis of Long Fibres in Macrophages and Compartmentalisation in Mesothelial Cells in Vivo’. Particle and Fibre Toxicology 9, no. 1 (28 August 2012): 34. https://doi.org/10.1186/1743-8977-9-34.
- Siegrist, Katelyn J., Steven H. Reynolds, Dale W. Porter, Robert R. Mercer, Alison K. Bauer, David Lowry, Lorenzo Cena, et al. ‘Mitsui-7, Heat-Treated, and Nitrogen-Doped Multi-Walled Carbon Nanotubes Elicit Genotoxicity in Human Lung Epithelial Cells’. Particle and Fibre Toxicology 16 (7 October 2019). https://doi.org/10.1186/s12989-019-0318-0.
- Sishc, Brock J., and Anthony J. Davis. ‘The Role of the Core Non-Homologous End Joining Factors in Carcinogenesis and Cancer’. Cancers 9, no. 7 (July 2017): 81. https://doi.org/10.3390/cancers9070081.
- Smith, J. ‘Impact of DNA Ligase IV on the Fidelity of End Joining in Human Cells’. Nucleic Acids Research 31, no. 8 (15 April 2003): 2157–67. https://doi.org/10.1093/nar/gkg317.
- Snyder, Ryan J., Kirsten C. Verhein, Heather L. Vellers, Adam B. Burkholder, Stavros Garantziotis, and Steven R. Kleeberger. ‘Multi-Walled Carbon Nanotubes Upregulate Mitochondrial Gene Expression and Trigger Mitochondrial Dysfunction in Primary Human Bronchial Epithelial Cells’. Nanotoxicology 13, no. 10 (26 November 2019): 1344–61. https://doi.org/10.1080/17435390.2019.1655107.
- Stella, Giulia M. ‘Carbon Nanotubes and Pleural Damage: Perspectives of Nanosafety in the Light of Asbestos Experience’. Biointerphases 6, no. 2 (June 2011): P1–17. https://doi.org/10.1116/1.3582324.
- Streich, Lukas, Madina Sukhanova, Xinyan Lu, Yi-Hua Chen, Girish Venkataraman, Stephanie Mathews, Shanxiang Zhang, et al. ‘Aggressive Morphologic Variants of Mantle Cell Lymphoma Characterized with High Genomic Instability Showing Frequent Chromothripsis, CDKN2A/B Loss, and TP53 Mutations: A Multi-Institutional Study’. Genes, Chromosomes and Cancer 59, no. 8 (2020): 484–94. https://doi.org/10.1002/gcc.22849.
- Takagi, Atsuya, Akihiko Hirose, Mitsuru Futakuchi, Hiroyuki Tsuda, and Jun Kanno. ‘Dose-Dependent Mesothelioma Induction by Intraperitoneal Administration of Multi-Wall Carbon Nanotubes in P53 Heterozygous Mice’. Cancer Science 103, no. 8 (2012): 1440–44. https://doi.org/10.1111/j.1349-7006.2012.02318.x.
- Testa, Joseph R., and Anton Berns. ‘Preclinical Models of Malignant Mesothelioma’. Frontiers in Oncology 10 (11 February 2020). https://doi.org/10.3389/fonc.2020.00101.
- Toumpanakis, Dimitrios, and Stamatios E. Theocharis. ‘DNA Repair Systems in Malignant Mesothelioma’. Cancer Letters 312, no. 2 (December 2011): 143–49. https://doi.org/10.1016/j.canlet.2011.08.021.
- Toyokuni, Shinya. ‘Genotoxicity and Carcinogenicity Risk of Carbon Nanotubes’. Advanced Drug Delivery Reviews, Carbon Nanotubes in Medicine and Biology: Therapy and Diagnostics & Safety and Toxicology, 65, no. 15 (1 December 2013): 2098–2110. https://doi.org/10.1016/j.addr.2013.05.011.
- Urso, Loredana, Ilaria Cavallari, Evgeniya Sharova, Francesco Ciccarese, Giulia Pasello, and Vincenzo Ciminale. ‘Metabolic Rewiring and Redox Alterations in Malignant Pleural Mesothelioma’. British Journal of Cancer 122, no. 1 (7 January 2020): 52–61. https://doi.org/10.1038/s41416-019-0661-9.
- Wiesner, Thomas, Anna C Obenauf, Rajmohan Murali, Isabella Fried, Klaus G Griewank, Peter Ulz, Christian Windpassinger, et al. ‘Germline Mutations in BAP1 Predispose to Melanocytic Tumors’. Nature Genetics 43, no. 10 (October 2011): 1018–21. https://doi.org/10.1038/ng.910.
- Wong, Raymond M. ‘Modulating Immunosuppression in the Intrapleural Space of Malignant Pleural Mesothelioma and Predictive Biomarkers to Guide Treatment Decisions’. Journal of Thoracic Oncology 11, no. 10 (1 October 2016): 1602–3. https://doi.org/10.1016/j.jtho.2016.07.019.
- Yamashita, Kyoko, Hirotaka Nagai, and Shinya Toyokuni. ‘Receptor Role of the Annexin A2 in the Mesothelial Endocytosis of Crocidolite Fibers’. Laboratory Investigation 95, no. 7 (July 2015): 749–64. https://doi.org/10.1038/labinvest.2015.28.
- Yoshikawa, Yoshie, Mitsuru Emi, Tomoko Hashimoto-Tamaoki, Masaki Ohmuraya, Ayuko Sato, Tohru Tsujimura, Seiki Hasegawa, et al. ‘High-Density Array-CGH with Targeted NGS Unmask Multiple Noncontiguous Minute Deletions on Chromosome 3p21 in Mesothelioma’. Proceedings of the National Academy of Sciences 113, no. 47 (22 November 2016): 13432–37. https://doi.org/10.1073/pnas.1612074113.
- Yoshikawa, Yoshie, Mitsuru Emi, Takashi Nakano, and Giovanni Gaudino. ‘Mesothelioma Developing in Carriers of Inherited Genetic Mutations’. Translational Lung Cancer Research 9, no. Suppl 1 (February 2020): S67–76. https://doi.org/10.21037/tlcr.2019.11.15.
- Yoshikawa, Yoshie, Ayuko Sato, Tohru Tsujimura, Mitsuru Emi, Tomonori Morinaga, Kazuya Fukuoka, Shusai Yamada, et al. ‘Frequent Inactivation of the BAP1 Gene in Epithelioid-Type Malignant Mesothelioma’. Cancer Science 103, no. 5 (2012): 868–74. https://doi.org/10.1111/j.1349-7006.2012.02223.x.
- Yu, Helen, Helen Pak, Ian Hammond-Martel, Mehdi Ghram, Amélie Rodrigue, Salima Daou, Haithem Barbour, et al. ‘Tumor Suppressor and Deubiquitinase BAP1 Promotes DNA Double-Strand Break Repair’. Proceedings of the National Academy of Sciences of the United States of America 111, no. 1 (7 January 2014): 285–90. https://doi.org/10.1073/pnas.1309085110.
- Zhang, Cheng-Zhong, Alexander Spektor, Hauke Cornils, Joshua M. Francis, Emily K. Jackson, Shiwei Liu, Matthew Meyerson, and David Pellman. ‘Chromothripsis from DNA Damage in Micronuclei’. Nature 522, no. 7555 (June 2015): 179–84. https://doi.org/10.1038/nature14493.
- Wils RS, Jacobsen NR, Vogel U, Roursgaard M, Møller P. Inflammatory response, reactive oxygen species production and DNA damage in mice after intrapleural exposure to carbon nanotubes. Toxicol Sci. 2021 Jun 4:kfab070. doi: 10.1093/toxsci/kfab070. Epub ahead of print. PMID: 34086969.
-
Kramara J, Osia B, Malkova A. Break-Induced Replication: The Where, The Why, and The How. Trends Genet. 2018 Jul;34(7):518-531. doi: 10.1016/j.tig.2018.04.002. Epub 2018 May 4. PMID: 29735283; PMCID: PMC6469874.
-
Snyder RJ, Verhein KC, Vellers HL, Burkholder AB, Garantziotis S, Kleeberger SR. Multi-walled carbon nanotubes upregulate mitochondrial gene expression and trigger mitochondrial dysfunction in primary human bronchial epithelial cells. Nanotoxicology. 2019 Dec;13(10):1344-1361. doi: 10.1080/17435390.2019.1655107. Epub 2019 Sep 3. PMID: 31478767; PMCID: PMC6879797.
-
Sakofsky CJ, Ayyar S, Deem AK, Chung WH, Ira G, Malkova A. Translesion Polymerases Drive Microhomology-Mediated Break-Induced Replication Leading to Complex Chromosomal Rearrangements. Mol Cell. 2015 Dec 17;60(6):860-72. doi: 10.1016/j.molcel.2015.10.041. Epub 2015 Dec 6. PMID: 26669261; PMCID: PMC4688117.
-
Colotta F, Allavena P, Sica A, Garlanda C, Mantovani A. Cancer-related inflammation, the seventh hallmark of cancer: links to genetic instability. Carcinogenesis. 2009;30(7):1073-1081. doi:10.1093/carcin/bgp127